cyclic 2,3-bisphosphoglycerate biosynthesis (MetaCyc pathway; reactions matched in BKMS-react)

1. ATP + 2-phospho-D-glycerate = ADP + 2,3-diphospho-D-glycerate
   enzyme: 2-phosphoglycerate kinase (EC 2.7.2.16); no enzyme assigned
   note: 2-phosphoglycerate kinase; natural substrates
   ids: KEGG R02664; MetaCyc RXN-20987; SABIO-RK 2560; BRENDA BR53002
2. 2,3-Bisphospho-D-glycerate + ATP <=> Cyclic 2,3-bisphospho-D-glycerate + ADP + Orthophosphate
   enzyme: cyclic 2,3-diphosphoglycerate synthase (EC 6.5.1.9); no enzyme assigned
   note: natural substrates
   ids: KEGG R03298; MetaCyc RXN-20986; SABIO-RK 3116; BRENDA BR53093
Gene names in square brackets are Swiss-Prot proteins with that EC number.